Sea Cucumber Compounds Targeting NFKB in Cancer Treatment
Sea Cucumber Compounds Targeting NF-κB in Cancer Treatment. Teresa Liliana Wargasetia, et al. Bioinform Biol Insights. 2022;16:11779322221091740. PMC9019350, F1

Sea cucumber active compounds (green font) might intervene cancer cell growth through EGFR-Pi3 K/AKT dependent NF-κB pathway. The Illustration was Created with BioRender.com application.

Possible Homo sapiens genes, matched automatically to the figure's text: SEA, MMP9, VCAM1, CXCR4, CXCL8, EGFR, BCL2, LTBR, CCND3, CCND1, CCND2
Possible Mus musculus genes, matched automatically to the figure's text: sea, Mmp9, Cxcr4, Egfr, Bcl2, Ltbr, Ccnd3, Ccnd1, Ccnd2
